CNPY3: innate immunity interactions
Curated in InnateDB. Organism: Homo sapiens.

- EGR1 interacts with CNPY3 (physical association; CNPY3 dna). chromatin immunoprecipitation assay, monocyte, peripheral blood, PMID 19374776
- TLR4 physically interacts with CNPY3 (physical interaction). coimmunoprecipitation, kidney cell line, PMID 16849487; anti tag coimmunoprecipitation, pro-B cell, peripheral blood, PMID 16849487; anti tag coimmunoprecipitation, pro-B cell, peripheral blood, PMID 16338228